A lipid-related gene of Mus musculus (LIPID MAPS Proteome Database).

Function: Functions as an androgen transport protein, but may also be involved in receptor mediated processes. Each dimer binds one molecule of steroid. Specific for 5-alpha-dihydrotestosterone, testosterone, and 17-beta-estradiol. Regulates the plasma metabolic clearance rate of steroid hormones by controlling their plasma concentration (By similarity). {ECO:0000250}.
Similarity: Contains 2 laminin G-like domains. {ECO:0000255 PROSITE-ProRule:PRU00122}.
Subcellular Location: Secreted {ECO:0000250}. Note=In testis, it is synthesized by the Sertoli cells, secreted into the lumen of the seminiferous tubule and transported to the epididymis. {ECO:0000250}.
Subunit: Homodimer. {ECO:0000250}.
GO function: steroid binding (IEA)
GO process: primary spermatocyte growth (IEA)
GO component: extracellular vesicular exosome (IEA)
Domains: Concanavalin A-like lectin/glucanase domain; Laminin G domain

This is Shbg, sex hormone binding globulin (Mus musculus).